Regulon: ERF7 regulon
Species: Arabidopsis thaliana
Database: ATRM (Arabidopsis Transcriptional Regulatory Map)
Regulator gene: AT3G20310, ethylene response factor 7

Repressed targets (1):
- PDF1.2 (AT5G44420), plant defensin 1.2: PMID 20097792
